Automatic matches of the figure's words to Homo sapiens gene names (unchecked): INS, AN, NEK2

Caption: DVL phosphorylation by NEK2 affects Wnt signaling. Proposed mechanism of DVL action during centrosome separation. HEK293 cells were transfected as indicated and analyzed for Topflash reporter activity. (A) NEK2 overexpression shows no significant activation of Wnt/β-catenin pathway, unlike β-catenin. (B) NEK2 alone is not able to potentiate Wnt/β-catenin activation induced by DVL3, but synergy is observed in the presence of CK1ε. (C) Knockdown of NEK2 by siRNA decreases Wnt/β-catenin pathway activation by recombinant Wnt-3a. (D) Topflash reporter activity after transfection of Ser to Ala mutants at the DVL3 sites phosphorylated by NEK2. (E) DVL accumulates during cell cycle at the centrosome. In G2/M, when NEK2 activity is peaking, DVL is phosphorylated on several residues, which increases its affinity toward linker proteins. DVL works as a scaffold that facilitates and is required for NEK2-induced release of C-NAP1 and CDK5RAP2 from centrosomes. DVL released from the centrosome by the activity of NEK2 is than available for and increases the Wnt/β-catenin pathway activation. Graphs represent mean ± SEM of at least three independent replicates. *P < 0.05; **P < 0.01 (ANOVA, Bonferroni's posttest, A–D).
Paper: Dishevelled is a NEK2 kinase substrate controlling dynamics of centrosomal linker proteins. Igor Cervenka, et al. Proc Natl Acad Sci U S A. 2016 Aug 16;113(33):9304-9309. PMC4995965, F4
Pathway figure: DVL phosphorylation by NEK2 affects Wnt signaling
